MNXR120229: reaction in the MetaNetX namespace

Reaction: an archeal dolichol phosphate + an [H. volcanii protein]-L-asparagine-[pentasaccharide] + H(+) = beta-D-mannosyl-(C55 omega-saturated dolichyl phosphate) + an [H. volcanii protein]-L-asparagine-[tetrasaccharide]
Mass and charge balanced.
Compounds:
- an archeal dolichol phosphate (MNXM1106790; metacycM:Archeal-Dolichol-P), C55H93O4P, charge -2, SMILES C/C(=C/CC/C(C)=C\CC/C(C)=C\CC/C(C)=C\CCC(C)CCOP(=O)([O-])[O-])CC/C=C(/C)CC/C=C(/C)CC/C=C(/C)CC/C=C(\C)CC/C=C(\C)CCCC(C)C
- an [H. volcanii protein]-L-asparagine-[pentasaccharide] (MNXM148891; metacycM:N-pentasaccharide-protein-H-volcanii), C35H49N2O30*2, charge -3, SMILES [*]N[C@@H](CC(=O)N[C@@H]1O[C@H](CO)[C@@H](O[C@@H]2O[C@H](C(=O)[O-])[C@@H](O[C@H]3O[C@H](C(=O)[O-])[C@H](O[C@@H]4O[C@H](C(=O)[O-])[C@@H](OC)[C@H](O)[C@H]4O[C@@H]4O[C@H](CO)[C@@H](O)[C@H](O)[C@@H]4O)[C@H](O)[C@H]3O)[C@H](O)[C@H]2O)[C@H](O)[C@H]1O)C([*])=O
- H(+) (MNXM1; mnx:PROTON), H, charge 1, SMILES [H+]
- beta-D-mannosyl-(C55 omega-saturated dolichyl phosphate) (MNXM147439; metacycM:CPD-17894), C61H104O9P, charge -1, SMILES C/C(=C/CC/C(C)=C\CC/C(C)=C\CC/C(C)=C\CCC(C)CCOP(=O)([O-])O[C@@H]1O[C@H](CO)[C@@H](O)[C@H](O)[C@@H]1O)CC/C=C(/C)CC/C=C(/C)CC/C=C(/C)CC/C=C(\C)CC/C=C(\C)CCCC(C)C
- an [H. volcanii protein]-L-asparagine-[tetrasaccharide] (MNXM148055; metacycM:N-tetrasaccharide-protein-H-volcanii), C29H39N2O25*2, charge -3, SMILES [*]N[C@@H](CC(=O)N[C@@H]1O[C@H](CO)[C@@H](O[C@@H]2O[C@H](C(=O)[O-])[C@@H](O[C@H]3O[C@H](C(=O)[O-])[C@H](O[C@@H]4O[C@H](C(=O)[O-])[C@@H](OC)[C@H](O)[C@H]4O)[C@H](O)[C@H]3O)[C@H](O)[C@H]2O)[C@H](O)[C@H]1O)C([*])=O
EC numbers: 2.4.1

The same reaction in each source database:
- MetaCyc RXN-16601: an [H. volcanii protein]-L-asparagine-[tetrasaccharide] + beta-D-mannosyl-(C55 omega-saturated dolichyl phosphate) => an [H. volcanii protein]-L-asparagine-[pentasaccharide] + omega-saturated C55 dolichol phosphate + H+
- ModelSEED rxn45814: beta-D-mannosyl-(C55 omega-saturated dolichyl phosphate) + N-tetrasaccharide-protein-H-volcanii = H+ + omega-saturated C55 dolichol phosphate + N-pentasaccharide-protein-H-volcanii
